Type: antibody
Organism: Homo sapiens

Targets:
- [this antibody] down-regulates the activity of PDCD1 by binding. PMID 25685857

Regulator: pembrolizumab
Identifier: DB09037